# galactarate / glucarate / glycerate transporter GarP (Probable galactarate transporter, garP, UniProt P0AA81)

Organism: Escherichia coli O157:H7

## Function
Involved in transporter activity. Uptake of D-galactarate.

## Transport
D-Glucaric acid: Periplasmic Space => Cytosol; transporter in Inner Membrane
Galactaric acid: Periplasmic Space => Cytosol; transporter in Inner Membrane